ECH1 (Homo sapiens): relations recorded in HumanCyc
These relations were computed from reaction records, so a cited paper may support only one of the underlying steps.

ECH1 catalyses a step that follows the step catalysed by ECI1 [PMID 7775433, 10407780]; ECI2 [PMID 7775433, 10407780].
ECH1 controls consumption of (3E,5Z)-dienoyl-CoA(4-).
ECH1 controls production of trans,trans-2,3,4,5-tetradehydroacyl-CoA.